RAPH1 (Ras association (RalGDS/AF-6) and pleckstrin homology domains 1)
Signalling relations curated in SPIKE. Organism: Homo sapiens.

Upstream: ABL1 activates (+) RAPH1 by phosphorylation [Michael 2010, PMID 20417104] [Colicelli 2010, PMID 20841568]
Upstream: ABL2 activates (+) RAPH1 by phosphorylation [Michael 2010, PMID 20417104] [Colicelli 2010, PMID 20841568]